Vercirnon
KEGG drug group DG01370

Members
- D10378  Vercirnon (USAN/INN)
- D10379  Vercirnon sodium (USAN)
